MNXR201140: reaction in the MetaNetX namespace

Reaction: reduced [NADPH--hemoprotein reductase] + O2 + lanosterol = oxidized [NADPH--hemoprotein reductase] + 26-hydroxylanosterol + H2O
Not balanced or not checked.

The same reaction in each source database:
- Rhea 68720: lanosterol + reduced [NADPH--hemoprotein reductase] + O2 = 26-hydroxylanosterol + oxidized [NADPH--hemoprotein reductase] + H2O + H(+)
